Regulatory module: Module M56.16: galactose metabolic process
Species: Escherichia coli str. K-12 substr. MG1655
Database: Abasy Atlas
Enriched processes: galactose metabolic process (GO:0006012, q = 3.0e-02); carbohydrate transport (GO:0008643, q = 5.5e-03); galactose transport (GO:0015757, q = 3.9e-02)
Method: natural decomposition of the regulatory network into locally independent modules

Genes:
- galR: GalR DNA-binding transcriptional dual regulator
- galS: GalS DNA-binding transcriptional dual regulator
- mglA: galactose ABC transporter - ATP binding subunit
- mglB: galactose ABC transporter - periplasmic binding protein
- mglC: galactose ABC transporter - membrane subunit
